Reaction: enol-oxaloacetate = acetylenedicarboxylate + H2O
Mass and charge balanced.

The same reaction in each source database:
- KEGG: 2-Hydroxyethylenedicarboxylate <=> Acetylenedicarboxylate + H2O
- MetaCyc: acetylenedicarboxylate + H2O => enol-oxaloacetate
- ModelSEED: enol-Oxaloacetate = H2O + 2-Butynedioic acid

Names: 2-hydroxyethylenedicarboxylate hydro-lyase; 2-Hydroxyethylenedicarboxylate hydro-lyase; R04177; acetylenedicarboxylate decarboxylase
EC numbers: 4.1.1.78 (acetylenedicarboxylate decarboxylase)
Source identifiers: KEGG R04177, MetaCyc RXN-21382, ModelSEED rxn02917
MetaNetX MNXR139258
